MNXR114875: L-cysteine:molybdenum cofactor sulfurtransferase

Reaction: Reduced acceptor (MNXM1102419) + Mo-molybdopterin (MNXM1104368) + L-cysteine (MNXM738068) = L-alanine (MNXM1105732) + thio-Mo-molybdopterin (MNXM570908) + Acceptor (MNXM8975) + H2O (WATER)
Not balanced or not checked.
EC numbers: 2.8.1.9 (molybdenum cofactor sulfurtransferase)

The same reaction in each source database:
- KEGG R11583 (L-cysteine:molybdenum cofactor sulfurtransferase): Molybdoenzyme molybdenum cofactor + L-Cysteine + Reduced acceptor + H+ <=> Thio-molybdenum cofactor + L-Alanine + H2O + Acceptor
